A KEGG ortholog group

## Reactions catalysed
* Prostaglandin F2alpha + NADP+ <=> Prostaglandin E2 + NADPH + H+ (R02581)
* 4-(N-Nitrosomethylamino)-1-(3-pyridyl)-1-butanone + NADPH + H+ <=> 4-(Methylnitrosamino)-1-(3-pyridyl)-1-butanol + NADP+ (R09420)

## Pathways
* Arachidonic acid metabolism (map00590)
* Metabolism of xenobiotics by cytochrome P450 (map00980)
* Metabolic pathways (map01100)

## Functional classification
* Enzymes > 1. Oxidoreductases > 1.1  Acting on the CH-OH group of donors > 1.1.1  With NAD+ or NADP+ as acceptor > 1.1.1.184  carbonyl reductase (NADPH)

The ortholog described above: carbonyl reductase 2
KEGG ortholog K00081
Symbol: CBR2
EC: 1.1.1.184

## Genes in model organisms
* Mus musculus (house mouse): Cbr2
* Rattus norvegicus (rat): Cbr2, Cbr2l1

## Cross-references
* GO: 0004090

## References
* Nakanishi M et al. Cloning, expression and tissue distribution of mouse tetrameric carbonyl reductase. Identity with an adipocyte 27-kDa protein. Eur J Biochem 228:381-7 (1995) PMID:7705352
